Pathway: GMP biosynthesis
Organism: Xanthomonas oryzae pv. oryzae (strain KACC10331 / KXO85)

Class: Purine metabolism

Sub-pathway: GMP from XMP (L-Gln route)
Step 1 of 1: GMP synthase [glutamine-hydrolyzing], gene guaA (XOO2195), UniProt Q5H0S2, EC 6.3.5.2
  XMP + L-glutamine + ATP + H2O = GMP + L-glutamate + AMP + diphosphate + 2 H(+) [RHEA:11680]
  Function: Catalyzes the synthesis of GMP from XMP.
  Evidence for the pathway: by sequence model
